Relations of Homo sapiens LINC00210 in Comparative Toxicogenomics Database, through Pathway Commons

LINC00210 is affected by Aflatoxin B2 alpha [PMID 30157460].